Organism: Pseudomonas mendocina ymp
Source: RegPrecise 3
Regulator type: RNA regulatory element
Size: 1 genes in 1 operons
Method: comparative genomics reconstruction; positions are relative to the first gene's start codon

Regulated operons:
- COG2119. Element: CGCCCGTCCTAGGGG... at -207 (score 36.5). Genes: COG2119 (Pmen_3666): Probable transmembrane protein.

Regulon: yybP-ykoY regulon
Regulator family: RF00080
Regulog: yybP-ykoY - Pseudomonadaceae
